A human signalling or metabolic network element (an asterisk marks a variant)

Definition:
(CCL2/3/4/5,CX3CL1) -> US28 -> GNA12/13

Steps:
1. (CCL2/3/4/5,CX3CL1) (CCL2, CCL3, CCL4, CCL5, CX3CL1) activates US28.
2. US28 activates GNA12/13 (GNA12, GNA13).

Perturbants:
  K22781 (US28)  US28; HCMV envelope protein US28

Genes:
  CCL2; C-C motif chemokine ligand 2 (GeneID 6347)
  CCL3; C-C motif chemokine ligand 3 (GeneID 6348)
  CCL4; C-C motif chemokine ligand 4 (GeneID 6351)
  CCL5; C-C motif chemokine ligand 5 (GeneID 6352)
  CX3CL1; C-X3-C motif chemokine ligand 1 (GeneID 6376)
  GNA12; G protein subunit alpha 12 (GeneID 2768)
  GNA13; G protein subunit alpha 13 (GeneID 10672)

Name of this network: HCMV US28 to GNA12/13-Rho signaling pathway
KEGG network element N00406, Homo sapiens
Type: Pathogen

Network maps:
  Chemokine signaling (nt06533)
  Human cytomegalovirus (HCMV) (nt06167)

Pathways:
  Human cytomegalovirus infection (hsa05163)

Diseases:
  Cytomegalovirus infection (H00368)

References:
  Zhang J et al. Hijacking GPCRs by viral pathogens and tumor. Biochem Pharmacol 114:69-81 (2016) doi:10.1016/j.bcp.2016.03.021
  Couty JP and Gershengorn MC. G-protein-coupled receptors encoded by human herpesviruses. Trends Pharmacol Sci 26:405-11 (2005) doi:10.1016/j.tips.2005.06.004
  Langemeijer EV et al. Constitutive beta-catenin signaling by the viral chemokine receptor US28. PLoS One 7:e48935 (2012) doi:10.1371/journal.pone.0048935
